Relations of Homo sapiens PNOC in Comparative Toxicogenomics Database, through Pathway Commons
Gene-to-gene relations here were derived automatically, often by joining two papers through a shared chemical. They need not mean that one gene acts on the other.

PNOC is affected by 4,4'-sulfonyldiphenol [PMID 31601247]; CGP 52608 [PMID 28238834]; Vincristine [PMID 23649840]; all-trans-retinoic acid [PMID 33167477]; arsenite(3-) [PMID 23974009]; benzo[a]pyrene [PMID 27901495]; bisphenol A [PMID 31601247]; bisphenol F [PMID 31601247]; butanal [PMID 26079696]; formaldehyde [PMID 23649840]; fulvestrant [PMID 31601247]; lead(0) [PMID 28903495]; methyl methanesulfonate [PMID 23649840]; sodium arsenite [PMID 28589171]; triclosan [PMID 30510588].
PNOC is in a complex with RORA.